# N-fatty acyl-dopamine

SwissLipids class SLM:000782244.
Parent class: N-(fatty acyl)-amine
Formula: C9H10NO3R
SMILES: C=1(C=CC(=CC1O)CCNC(*)=O)O
ChEBI: CHEBI:157740
Lipid structures in the class: 3